acetamiprid
Homo sapiens, Comparative Toxicogenomics Database, MeSH C464485

Acetamiprid results in decreased activity of protein:
- SLC22A2, SLC22A8 (PMID 31364238)
- CAT (PMID 31935421)

Acetamiprid results in increased activity of protein:
- CHRNA7 (PMID 39393466)
- SLC22A1 (PMID 31364238)

Acetamiprid results in increased activity of protein mutant form:
- CHRNA7 (PMID 39393466)

Effects on cell and tissue processes:
- acetamiprid results in increased calcium-mediated signaling, in Mesencephalon, Cell Line (PMID 33778899)
- acetamiprid results in decreased cell redox homeostasis, in Trophoblasts, Cell Line, Transformed (PMID 31935421)
- 1-(5-chloro-2,4-dimethoxyphenyl)-3-(5-methylisoxazol-3-yl)urea inhibits the reaction [acetamiprid affects cellular calcium ion homeostasis], in Mesencephalon, Cell Line (PMID 33778899)
- 1-(5-chloro-2,4-dimethoxyphenyl)-3-(5-methylisoxazol-3-yl)urea promotes the reaction [acetamiprid affects cellular calcium ion homeostasis], in Mesencephalon, Cell Line (PMID 33778899)
- 1-(5-chloro-2,4-dimethoxyphenyl)-3-(5-methylisoxazol-3-yl)urea promotes the reaction [acetamiprid affects cellular calcium ion homeostasis], in Neurons, Cell Line, Tumor (PMID 33778899)
- acetamiprid affects cellular calcium ion homeostasis, in Mesencephalon, Cell Line (PMID 33778899)
- acetamiprid affects cellular calcium ion homeostasis, in Neurons, Cell Line, Tumor (PMID 33778899)
- acetamiprid inhibits the reaction [5-(2-azetidinylmethoxy)-2-chloropyridine affects cellular calcium ion homeostasis], in Neurons, Cell Line (PMID 33778899)
- acetamiprid inhibits the reaction [Acetylcholine affects cellular calcium ion homeostasis], in Mesencephalon, Cell Line (PMID 33778899)
- acetamiprid inhibits the reaction [Nicotine affects cellular calcium ion homeostasis], in Mesencephalon, Cell Line (PMID 33778899)
- Mecamylamine inhibits the reaction [acetamiprid affects cellular calcium ion homeostasis], in Neurons, Cell Line, Tumor (PMID 33778899)
- Tubocurarine inhibits the reaction [acetamiprid affects cellular calcium ion homeostasis], in Mesencephalon, Cell Line (PMID 33778899)
- [[acetamiprid co-treated with Agrochemicals] results in increased negative regulation of transferase activity] which results in decreased glutathione transferase activity, in Trophoblasts, Cell Line, Transformed (PMID 31935421)
- [acetamiprid co-treated with Agrochemicals] results in increased lipid oxidation, in Trophoblasts, Cell Line, Transformed (PMID 31935421)
- [[acetamiprid co-treated with Agrochemicals] results in increased lipid oxidation] which results in increased abundance of Thiobarbituric Acid Reactive Substances, in Trophoblasts, Cell Line, Transformed (PMID 31935421)
- Acetylcysteine inhibits the reaction [[acetamiprid co-treated with Agrochemicals] results in increased lipid oxidation], in Trophoblasts, Cell Line, Transformed (PMID 31935421)
- Acetylcysteine inhibits the reaction [[[acetamiprid co-treated with Agrochemicals] results in increased lipid oxidation] which results in increased abundance of Thiobarbituric Acid Reactive Substances], in Trophoblasts, Cell Line, Transformed (PMID 31935421)
- acetamiprid results in increased membrane depolarization, in Mesencephalon, Cell Line, Cell Membrane (PMID 33778899)
- acetamiprid results in increased negative regulation of cell population proliferation, in Trophoblasts, Cell Line, Transformed (PMID 31935421)
- Acetylcysteine inhibits the reaction [acetamiprid results in increased negative regulation of cell population proliferation], in Trophoblasts, Cell Line, Transformed (PMID 31935421)
- [acetamiprid co-treated with Agrochemicals] results in increased negative regulation of superoxide dismutase activity, in Trophoblasts, Cell Line, Transformed (PMID 31935421)
- [acetamiprid co-treated with Agrochemicals] results in increased negative regulation of transferase activity, in Trophoblasts, Cell Line, Transformed (PMID 31935421)
- [acetamiprid co-treated with Agrochemicals] results in increased positive regulation of apoptotic process, in Trophoblasts, Cell Line, Transformed (PMID 31935421)
- acetamiprid inhibits the reaction [[Nicotine co-treated with 1-(5-chloro-2,4-dimethoxyphenyl)-3-(5-methylisoxazol-3-yl)urea] results in increased positive regulation of cytosolic calcium ion concentration], in Neural Stem Cells, Cell Line, Tumor (PMID 34628512)
- acetamiprid results in increased positive regulation of reactive oxygen species biosynthetic process, in Trophoblasts, Cell Line, Transformed (PMID 31935421)
- acetamiprid results in increased protein oxidation, in Trophoblasts, Cell Line, Transformed (PMID 31935421)
- Acetylcysteine inhibits the reaction [acetamiprid results in increased protein oxidation], in Trophoblasts, Cell Line, Transformed (PMID 31935421)
